Neoxanthin (cpd05513) in ModelSEED biochemistry

formula C40H56O4, charge 0, mass 600.0; SMILES C/C(C=C=C1C(C)(C)C[C@H](O)C[C@@]1(C)O)=C\C=C\C(C)=C\C=C\C=C(C)\C=C\C=C(C)\C=C\[C@@]12O[C@]1(C)C[C@@H](O)CC2(C)C; InChIKey PGYAYSRVSAJXTE-CLONMANBSA-N

Synonyms: (3S,3'S,5R,5'R,6R,6'S,8R)-6,7-didehydro-5,5',6,6'-tetrahydro-5',6'-epoxy-beta,beta-carotene-3,3',5-triol; (3S,5R,6R,3'S,5'R,6'S)-6,7-didehydro-5',6'-epoxy-5,6,5',6'-tetrahydro-beta,beta-carotene-3,5,3'-triol; all-trans-Neoxanthin; all-trans-neoxanthin

KEGG C08606; ChEBI 32446; BiGG neoxan

Formed in:
- Violaxanthin <=> Neoxanthin (rxn04757, EC 5.3.99.9)
Consumed in:
- Neoxanthin <=> 9'-cis-Neoxanthin (rxn04758)